nickel chloride
Pseudodiaptomus annandalei, Comparative Toxicogenomics Database, MeSH C022838

Nickel chloride results in increased expression of mRNA:
- ACTR5, AHR, ALPHATUB84B, COX6A1, PHUM_PHUM043100, RPL13, RPS6KB1, SERCA, SOD2, SRRM2, SSE, UBB (PMID 23164661)
